Relations of Homo sapiens DEFB4B in Comparative Toxicogenomics Database, through Pathway Commons

DEFB4B is affected by CH-223191 [PMID 28655636]; N(alpha)-methyl-L-tryptophan [PMID 31054353]; cadmium atom [PMID 35301059]; ceftaroline [PMID 28720485]; phorbol 13-acetate 12-myristate [PMID 28720485].